Relations of Homo sapiens CBL in PhosphoSitePlus, through Pathway Commons

CBL has its phosphorylation controlled by ATM [PMID 31315051]; FYN [PMID 9525940, 9890970, 9988765, 10829062, 11994282, 11997497 and 31 more]; LCK [PMID 8083187, 9525940, 9890970, 9988765, 10829062, 11994282 and 32 more]; LYN [PMID 9550384, 10635327, 11448952, 11997497, 12496371, 12794130 and 12 more]; SRC [PMID 9525940, 9890970, 9988765, 10829062, 11804588, 11994282 and 18 more]; SYK [PMID 9525940, 9550384, 9890970, 9988765, 10551821, 10829062 and 31 more].
CBL has its state changed by FYN [PMID 7537740, 8649859, 8995358, 9200440, 9525940, 9590251 and 38 more]; LYN [PMID 7537740, 8649859, 8995358, 9200440, 9525940, 9550384 and 21 more]; SRC [PMID 9525940, 9890970, 9988765, 10829062, 11804588, 11994282 and 18 more]; SYK [PMID 7537740, 8649859, 8995358, 9200440, 9525940, 9550384 and 38 more].